PTS system, maltose and glucose-specific II component
KEGG module M00266
Class: Structural complex > Environmental information processing > Phosphotransferase system (PTS)
This entry has been withdrawn from the current release.

## Required orthologs, block by block
Step 1: complex of sugar PTS system EIIA component (crr, K02777) + PTS system, maltose and glucose-specific IIB component (PTS-Mal-EIIB, malX, K02790) + maltose/glucose PTS system EIICB component (malX, K02791) Genes: E. coli crr, malX.

## Logical definition
K02777+K02790+K02791

## Pathways
  Glycolysis / Gluconeogenesis (map00010)
  Starch and sucrose metabolism (map00500)
  Amino sugar and nucleotide sugar metabolism (map00520)
  Phosphotransferase system (PTS) (map02060)

## References
  Reidl J and Boos W. The malX malY operon of Escherichia coli encodes a novel enzyme II of the phosphotransferase system recognizing glucose and maltose and an enzyme abolishing the endogenous induction of the maltose system. J Bacteriol 173:4862-76 (1991) PMID:1856179
